Category: Stunned Myocardium
Organism: Homo sapiens
Source: DisGeNet, disease

Members (4):
- ATP2A2, NOS2, PLN, TNF